Pathway figure: GA12/13 signaling in metabolic diseases
Paper: Gα12/13 signaling in metabolic diseases. Yoon Mee Yang, et al. Exp Mol Med. 2020 Jun;52(6):896-910. PMC7338450, F4
Possible Homo sapiens genes, matched automatically to the figure's text: ATG13, ATG12, ATG14, NOTCH1, HAS2, VIT
Possible Mus musculus genes, matched automatically to the figure's text: Atg13, Atg12, Atg14, Notch1, Has2, Vit

Caption: miR-16 directly targets Gα12. In activated hepatic stellate cells, miR-16 is dysregulated. Overexpression of Gα12 due to a decrease in miR-16 promotes autophagy through JNK-mediated ATG12-5 conjugation. The Gα12signaling pathway contributes to hepatic stellate activation. In response to transforming growth factor-β (TGF-β), a central mediator of fibrogenesis, hyaluronan synthase 2 (HAS2) is transcriptionally upregulated. HAS2 synthesizes high-molecular-weight HA (HMW-HA). Reactive oxygen species or hyaluronan-degrading enzymes facilitate the conversion of HMW-HA into low molecular weight (LMW)-HA. LMW-HA treatment activates Notch1, which is critical for liver fibrosis.
